Enzyme: Stk3
Species: Rattus norvegicus
Database: iPTMnet
Note: the organism is that of the substrates

Substrates (phosphorylation sites) (1):
- Stk3 (serine/threonine kinase 3): T180 (UniProt); PMID 12554736
